Category: Gastric mucosa
Organism: Homo sapiens
Source: UniProt tissue, tissue

Members (9):
- ADGRB1, APC, CBLIF, CNDP2, FAM120A, GAL3ST1, GCRG224, GKN2, SLC5A8